Abnormal expression of NO
Key event 2166, AOP-Wiki

Level of organisation: Cellular
Upstream events: Increase, Oxidative Stress
Downstream events: increased，Vascular endothelial dysfunction

Part of:
- Demethylation of PPAR promotor leading to vascular disrupting effects (AOP 510, as key event)